Text mining of the figure suggests these Homo sapiens genes: CGAS, STEAP3, TET2

Caption: Schematic Overview of Vitamin C–Mediated Anti-tumor Mechanisms: Pro-oxidative Stress, Metabolic Inhibition, Epigenetic Regulation, and TME Modulation. VitC enters tumor cells via SVCT2, while DHA competitively enters through GLUT1. Extracellular VitC undergoes Fe3⁺/Fe2⁺-dependent oxidation to generate H2O2, which passes through aquaporins and reacts with the intracellular labile iron pool to produce ROS. DHA further increases ROS by disrupting redox balance through GSH/GSSG cycling, subsequently inhibiting glycolysis (red X) via GAPDH blockade and redirecting glucose flux to the pentose phosphate pathway (PPP), (blue arrows). Accumulated ROS impair mitochondria (↓OCR, ↓ATP) and induce DNA damage with PARP activation. VitC also enhances TET-dependent DNA demethylation and stimulates antitumor immunity by activating STAT1 signaling, cGAS–STING pathways, and T-cell responses
Paper: A Comprehensive Review of Vitamin C for Cancer Therapy: Anti-Tumor Mechanisms and Nano-Formulation Strategies. Pinxu Ge, et al. Int J Nanomedicine. 2026;21(NA). PMC12998572, F1
Pathway figure: Vitamin C–Mediated Anti-tumor Mechanisms: Pro-oxidative Stress, Metabolic Inhibition, Epigenetic Regulation, and TME Modulation
